# (+)-Piperitone
KEGG compound C09885
Also called: d-Piperitone

[Properties]
  Formula: C10H16O
  Exact mass: 152.1201
  Mol weight: 152.2334

[Classification]
  Lipids > PR  Prenol lipids > PR01 Isoprenoids > PR0102 C10 isoprenoids (monoterpenes) > PR010209 Menthane monoterpenoids
  Phytochemical compounds > Terpenoids > Monoterpenoids (C10) > Cyclic monoterpenes

[Cross-references]
  CAS: 6091-50-5
  PubChem: 12071
  ChEBI: 41
  LIPIDMAPS: LMPR0102090024
  KNApSAcK: C00003054
  3DMET: B03348
  NIKKAJI: J4.308G J564.480A
